CLK2 (Homo sapiens): relations recorded in HumanCyc
These relations were computed from reaction records, so a cited paper may support only one of the underlying steps.

CLK2 catalyses a step that follows the step catalysed by OGA [PMID 11788610].
CLK2 controls consumption of Protein serine.